Possible Homo sapiens genes, matched automatically to the figure's text: CD40, CD80, CD86, ICAM1, IL2, CD28, CD2, JAK3, MTOR

Caption: Targets of immunosuppressive drugs used in solid organ transplantation, according to the 3-signal model of T-cell activation. T-cell activation is initiated by signal 1, which is delivered by the interaction between the TCR and the MHC-peptide complex presented by the APC. In transplantation, signal 1 can be delivered through the direct and/or indirect pathways of allorecognition and it defines the specificity of the alloimmune response. Signal 1 alone is not capable of generating productive T-cell responses. However, in combination with signal 2 (also known as the costimulatory signal), signal 1 triggers several intracellular signaling pathways, such as the calcium-calcineurin pathway, mitogen-activated protein (MAP) kinase pathway, and the protein kinase C/nuclear factor κB (NF-κB) pathway; together, these activate transcription factors that mediate cell survival and expression of cytokines. Several cytokines (IL-2, IL-15, IL-4, IL-7, IL-21) induce proliferation (signal 3) through the phosphoinositide 3-kinase (PI3-K) and mammalian target of rapamycin (mTOR) pathways. APCs express different costimulatory molecules; many deliver activation signals that amplify signal 1 and prevent T-cell anergy (eg, CD28-CD80/86 and CD154-CD40 pathways), whereas others inhibit T-cell activation (eg, CTLA4-CD80/86 and PD1-PDL1/PDL2 pathways).
Paper: Immunologic Basis of Graft Rejection and Tolerance Following Transplantation of Liver or Other Solid Organs. ALBERTO SÁNCHEZ–FUEYO, et al. Gastroenterology. ;140(1):10.1053/j.gastro.2010.10.059. PMC3866688, F5
Pathway figure: Targets of immunosuppressive drugs used in solid organ transplantation, according to the 3-signal model of T-cell activation
